Pathway figure: IL-10 Exerts anti-inflammatory effects through STAT3 signaling pathway
Paper: Inflammation-related signaling pathways in tendinopathy. Li Jiang, et al. Open Life Sci. 2023;18(1):20220729. PMC10512452, F6
Possible Homo sapiens genes, matched automatically to the figure's text: JAK1, SAMD9L, STAT3, TLR4, MYD88
